Target: PGPEP1
Organism: Homo sapiens
Identifier: Q9NXJ5
Protein name: Pyroglutamyl-peptidase 1

Regulation collected from pathway and interaction resources:
1. TP73 (Tumor protein p73) regulates transcription of PGPEP1 [HTRIdb; PMID 21245298]

Intercellular roles and location: intracellular